Caption: Schematic representation of the proposed effect of COX-2 inhibition on the production of arachidonic acid (AA) metabolites in epithelial cells and its association with disparate effects of airway contractility in wild-type and Cav-1 KO airways. (A) In wild-type airways, relatively low levels of COX-2 and 5-LO are expressed in the epithelium (pink cells) due to Cav-1-associated protein turnover. This is likely because of direct interaction of COX-2 with Cav-1; however, whether 5-LO interaction with Cav-1 is necessary is unknown (question mark). In wild-type tissues (in the absence of indomethacin; INDO), relatively modest basal levels of COX-2 and 5-LO metabolites are released by the epithelium (thin red and green arrows respectively), and act equally on underlying airway smooth muscle. Airway smooth muscle is also likely to produce small amounts of prostanoids (green hatched line) and leukotrienes (red hatched line) that have autocrine effects. Inhibition of the COX-2 pathway with indomethacin suppresses the generation of prostaglandins, thereby promoting shunting of AA metabolites through the 5-LO arm of the cascade (hatched green arrow); however, this imbalance is not sufficient to affect methacholine (MCh)-induced contraction of airway smooth muscle (blue cells, blue ring below represents an intact airway). (B) For Cav-1 KO airways, the lack of caveolin-1 leads to selective accumulation (and increased activity) of both COX-2 and 5-LO in airway epithelial cells, and increases basal capacity to generate prostanoids and leukotrienes (thick red and green arrows respectively); however, in the absence of indomethacin, these metabolites act equally on underlying airway smooth muscle, thus no difference in airway response from wild-type tissues is evident. As in wild-type tissue, airway smooth muscle also produces small amounts of prostanoids (green hatched line) and leukotrienes (red hatched line), but unlike Cav-1 KO epithelium COX-2 and 5-LO in smooth muscle cells is not significantly elevated. In contrast to basal conditions, inhibition of the COX-2 pathway with indomethacin leads to significant unbalancing of AA metabolite production through shunting via the 5-LO branch of the cascade (thick, hatched green arrow). Due to the elevated levels of COX-2 and 5-LO, with indomethacin treatment sufficient levels of leukotrienes are synthesized and released to promote hypercontractility of the underlying airway smooth muscle (blue), an effect that is evident by excessive contraction in response to methacholine (depicted with blue ring at the bottom of the panel).
Paper: Epithelium-dependent modulation of responsiveness of airways from caveolin-1 knockout mice is mediated through cyclooxygenase-2 and 5-lipoxygenase. Pawan Sharma, et al. Br J Pharmacol. 2012 Oct;167(3):548-560. PMC3449260, F6
Pathway figure: Schematic representation of the proposed effect of COX-2 inhibition on the production of arachidonic acid (AA) metabolites in epithelial cells and its association with disparate effects of airway contractility in wild-type and Cav-1 KO airways
